Reaction: diphosphate (MNXM11) + chlorophyll b (MNXM736591) = 2 H(+) (MNXM1) + phytyl diphosphate (MNXM741281) + chlorophyllide b (MNXM741349)
Mass and charge balanced.
Compounds:
- diphosphate (MNXM11; chebi:33019), HO7P2, charge -3, SMILES [H]OP(=O)([O-])OP(=O)([O-])[O-]
- chlorophyll b (MNXM736591; metacycM:CHLOROPHYLL-B), C55H70MgN4O6, charge 0, SMILES C=CC1=C2C=C3C(C=O)=C(CC)C4=N3~[Mg]35N2C(=C1C)C=C1[C@@H](C)[C@H](CCC(=O)OC/C=C(\C)CCC[C@H](C)CCC[C@H](C)CCCC(C)C)C(=N1~3)C1=C2C(=C(C)C(=C4)N25)C(=O)[C@@H]1C(=O)OC
- H(+) (MNXM1; mnx:PROTON), H, charge 1, SMILES [H+]
- phytyl diphosphate (MNXM741281; chebi:75434), C20H39O7P2, charge -3, SMILES C/C(=C\COP(=O)([O-])OP(=O)([O-])[O-])CCC[C@H](C)CCC[C@H](C)CCCC(C)C
- chlorophyllide b (MNXM741349; metacycM:CPD-7014), C35H30MgN4O6, charge -2, SMILES C=CC1=C2C=C3C(C=O)=C(CC)C4=N3~[Mg]35N2C(=C1C)C=C1[C@@H](C)[C@H](CCC(=O)[O-])C(=N1~3)C1=C2C(=C(C)C(=C4)N25)C(=O)[C-]1C(=O)OC

The same reaction in each source database:
- MetaCyc: chlorophyllide b + phytyl diphosphate + 2 H+ => chlorophyll b + diphosphate

Names: chlorophyll synthase
EC numbers: 2.5.1.62 (chlorophyll synthase)
Source identifiers: MetaCyc RXN-7674
MetaNetX MNXR153197
